Reaction: GDP + an alpha-L-fucosyl-(1->2)-beta-D-galactosyl derivative = GDP-beta-L-fucose + beta-D-Galactosyl-R
Not balanced or not checked.
Compounds:
- GDP (MNXM1103285; chebi:58189), C10H12N5O11P2, charge -3, SMILES NC1=NC2=C(N=CN2[C@@H]2O[C@H](COP(=O)([O-])OP(=O)([O-])[O-])[C@@H](O)[C@H]2O)C(=O)N1
- an alpha-L-fucosyl-(1->2)-beta-D-galactosyl derivative (MNXM732225; chebi:140327), C12H21O10*, charge 0, SMILES [*]O[C@@H]1O[C@H](CO)[C@H](O)[C@H](O)[C@H]1O[C@@H]1O[C@@H](C)[C@@H](O)[C@@H](O)[C@@H]1O
- GDP-beta-L-fucose (MNXM1364176; chebi:57273), C16H23N5O15P2, charge -2, SMILES C[C@@H]1O[C@H](OP(=O)([O-])OP(=O)([O-])OC[C@H]2O[C@@H](N3C=NC4=C3N=C(N)NC4=O)[C@H](O)[C@@H]2O)[C@@H](O)[C@H](O)[C@@H]1O
- beta-D-Galactosyl-R (MNXM96126; keggC:C02900), C6H11O6*, charge 0, SMILES [*]O[C@@H]1O[C@H](CO)[C@H](O)[C@H](O)[C@H]1O

The same reaction in each source database:
- KEGG: GDP-L-fucose + beta-D-Galactosyl-R <=> GDP + alpha-L-Fucosyl-1,2-beta-D-galactoside

Names: GDP-L-fucose:beta-D-galactosyl-R 2-fucosyltransferase; type 1 galactoside alpha-(1,2)-fucosyltransferase
EC numbers: 2.4.1.69 (type 1 galactoside alpha-(1,2)-fucosyltransferase)
Source identifiers: KEGG R04081
MetaNetX MNXR148544
